Automatic matches of the figure's words to Homo sapiens gene names (unchecked): ACAA1, ACOX1, SCP2

Caption: Diagram illustrating the underlying mechanism by which that miR-15a regulates the differentiation of chicken intramuscular preadipocytes by targeting ACOX1, SCP2 and ACAA1 in the PPAR signaling pathway. A red upward arrow indicates that this process is promoted, or this indicator is increased; a red downward arrow indicates that this process is inhibited, or this indicator is decreased. PPARs, peroxisome proliferator-activated receptors; VLDL, very low-density lipoprotein; ACAA1, acetyl-CoA acyltransferase 1; SCP2, sterol carrier protein 2; ACOX1, acyl-CoA oxidase 1.
Paper: MicroRNA-15a Regulates the Differentiation of Intramuscular Preadipocytes by Targeting ACAA1, ACOX1 and SCP2 in Chickens. Guoxi Li, et al. Int J Mol Sci. 2019 Aug;20(16):4063. PMC6720712, Figure 7
Pathway figure: Diagram illustrating the underlying mechanism by which that miR-15a regulates the differentiation of chicken intramuscular preadipocytes by targeting ACOX1, SCP2 and ACAA1 in the PPAR signaling pathway
